Complex: High-throughput cluster 156
Organism: Saccharomyces cerevisiae S288C
Source: YHTP2008, clusters from affinity purification and mass spectrometry

Subunits:
- CHC1
- CLC1
- SSE1

Related known complex: Clathrin complex; Hsp90 chaperone complex